Glycerophospholipid metabolism in Clostridium botulinum (strain Alaska E43 / Type E3)

Class: Membrane lipid metabolism

Member: Glycerol-3-phosphate dehydrogenase [NAD(P)+], gene gpsA (CLH_1155), UniProt B2V3Z2, EC 1.1.1.94
  dihydroxyacetone phosphate + NADH + H(+) => sn-glycerol 3-phosphate + NAD(+) [RHEA:11092]
  dihydroxyacetone phosphate + NADPH + H(+) => sn-glycerol 3-phosphate + NADP(+) [RHEA:11096]
  Location: Cytoplasm
  Function: Catalyzes the reduction of the glycolytic intermediate dihydroxyacetone phosphate (DHAP) to sn-glycerol 3-phosphate (G3P), the key precursor for phospholipid synthesis.
  Evidence for the pathway: by sequence model
